SF3A2 (splicing factor 3a, subunit 2, 66kDa)
Signalling relations curated in SPIKE. Organism: Homo sapiens.

- Member of: SF3A (complex)
- Interacts with: SMNDC1 [PMID 17332742]; PRPF3 [PMID 17332742]; PRPF6 [PMID 17332742]; BCAS2 [PMID 17332742]; SYNCRIP [PMID 17332742]; SF3B6 [PMID 17332742]; RBM10 [PMID 17332742]; PLRG1 [PMID 17332742]; RBM17 [PMID 17332742]; NRIP2 [PMID 17332742]; HNRNPUL1 [PMID 17332742]; ELAVL1 [PMID 17332742]; BUB3 [PMID 17332742]; HNRNPK [PMID 17332742]; DHX15 [PMID 17332742]; HSPA8 [PMID 17332742]; CDC5L [PMID 17332742]; FUS [PMID 17332742]; HNRNPAB [PMID 17332742]; SF3A1 [PMID 17332742]; RBM39 [PMID 17332742]; HNRNPA1 [PMID 17332742]; SNRPA [PMID 17332742]; SNRNP70 [PMID 17332742]; SNRPA1 [PMID 17332742]
- Interacts with: SNRPB [PMID 17332742]; SNRPB2 [PMID 17332742]; SNRPC [PMID 17332742]; SNRPD1 [PMID 17332742]; SNRPD2 [PMID 17332742]; SNRPG [PMID 17332742]; SNRPF [PMID 17332742]; SNRPE [PMID 17332742]; SNRPD3 [PMID 17332742]; RBMX [PMID 17332742]; DHX9 [PMID 17332742]; DNAJC8 [PMID 17332742]; PNN [PMID 17332742]; SRRT [PMID 17332742]; SF3B4 [PMID 17332742]; SART1 [PMID 17332742]; U2AF2 [PMID 17332742]; EFTUD2 [PMID 17332742]; RBM25 [PMID 17332742]; SRSF5 [PMID 17332742]; SRSF4 [PMID 17332742]; SRSF7 [PMID 17332742]; SRSF6 [PMID 17332742]; TRA2B [PMID 17332742]; SRSF1 [PMID 17332742]
- Interacts with: SRSF2 [PMID 17332742]; SRSF3 [PMID 17332742]; SF3B5 [PMID 17332742]; CTNNBL1 [PMID 17332742]; CD2BP2 [PMID 17332742]; ACIN1 [PMID 17332742]; U2AF1 [PMID 17332742]; SMURF2 (Y2H) [PMID 15231748]; YBX1 [PMID 17332742]; DDX42 [PMID 17332742]; CIRBP [PMID 17332742]; NCBP2 [PMID 17332742]; DDX23 [PMID 17332742]; NCBP1 [PMID 17332742]; PRPF8 [PMID 17332742]; WBP11 [PMID 17332742]; AGGF1 [PMID 17332742]; SAP30BP [PMID 17332742]; PPP1CA [PMID 17332742]; DDX5 [PMID 17332742]; CCAR2 [PMID 17332742]; SF1 [PMID 17332742]; ILF2 [PMID 17332742]; CFAP20 [PMID 17332742]; HNRNPR [PMID 17332742]
- Interacts with: PRCC [PMID 17332742]; CCAR1 [PMID 17332742]; PRPF19 [PMID 17332742]; HNRNPA2B1 [PMID 17332742]; HTATSF1 [PMID 17332742]; PPP1R8 [PMID 17332742]; ILF3 [PMID 17332742]; DDX17 [PMID 17332742]; SRRM2 [PMID 17332742]; SF3B3 [PMID 17332742]; SF3B1 [PMID 17332742]; ZNF207 [PMID 17332742]; HNRNPA3 [PMID 17332742]; SF3A2 [PMID 17332742]; SF3A2 [PMID 17332742]; PHF5A [PMID 17332742]; WBP4 [PMID 16055720]; PRPF40A [PMID 17332742]; SF3A3 [PMID 17332742]; SF3B2 [PMID 17332742]; TCERG1 [PMID 17332742]; SNRNP200 [PMID 17332742]; SUGP1 [PMID 17332742]; PCBP1 [PMID 17332742]; RNPS1 [PMID 17332742]
- Interacts with: SRSF9 [PMID 17332742]; PQBP1 [PMID 17332742]; RBM5 [PMID 17332742]; DDX46 [PMID 17332742]